Crosstalk of the Hedgehog pathway with other protumorigenic pathways
Targeting GLI Transcription Factors in Cancer. Miroslava Didiasova, et al. Molecules. 2018 May;23(5):1003. PMC6100584, F2

Crosstalk of the Hedgehog pathway with other protumorigenic pathways. GLI proteins may be activated through canonical (SMO-dependent) or non-canonical (SMO-independent) mechanisms. Multiple cancer-related signaling pathways may converge on and regulate GLIs, which represent molecular hubs governing various pro-tumorigenic processes such as proliferation, cell survival, epithelial-to-mesenchymal transition (EMT), genetic instability, stem cell self-renewal, and angiogenesis. Different possibilities to block GLIs are illustrated.

Candidate Homo sapiens genes, from OCR of the figure and alias matching: IGF2, HES1, SMO, BCL2, EGF, CTNNB1, MTOR, NANOG, SOX2
